substance P + H2O = substance P(1-9) + L-Leu-L-Met-NH2
Rhea reaction RHEA:71459

Participants:
- substance P [substance P(3+)]: CHEBI:190692; formula C63H101N18O13S, charge 3; SMILES CSCC[C@H](NC(=O)[C@H](CC(C)C)NC(=O)CNC(=O)[C@H](Cc1ccccc1)NC(=O)[C@H](Cc1ccccc1)NC(=O)[C@H](CCC(N)=O)NC(=O)[C@H](CCC(N)=O)NC(=O)[C@@H]1CCCN1C(=O)[C@H](CCCC[NH3+])NC(=O)[C@@H]1CCCN1C(=O)[C@@H]([NH3+])CCCNC(N)=[NH2+])C(N)=O
- H2O [water]: CHEBI:15377; formula H2O, charge 0; SMILES O
- substance P(1-9) [substance P(1-9)(2+)]: CHEBI:190693; formula C52H79N15O12, charge 2; SMILES NC(=[NH2+])NCCC[C@H]([NH3+])C(=O)N1CCC[C@H]1C(=O)N[C@@H](CCCC[NH3+])C(=O)N1CCC[C@H]1C(=O)N[C@@H](CCC(N)=O)C(=O)N[C@@H](CCC(N)=O)C(=O)N[C@@H](Cc1ccccc1)C(=O)N[C@@H](Cc1ccccc1)C(=O)NCC(=O)[O-]
- L-Leu-L-Met-NH2 [L-Leu-L-Met-NH2(1+)]: CHEBI:190700; formula C11H24N3O2S, charge 1; SMILES CSCC[C@H](NC(=O)[C@@H]([NH3+])CC(C)C)C(N)=O
Reaction SMILES (left to right): CSCC[C@H](NC(=O)[C@H](CC(C)C)NC(=O)CNC(=O)[C@H](CC1=CC=CC=C1)NC(=O)[C@H](CC1=CC=CC=C1)NC(=O)[C@H](CCC(N)=O)NC(=O)[C@H](CCC(N)=O)NC(=O)[C@@H]1CCCN1C(=O)[C@H](CCCC[NH3+])NC(=O)[C@@H]1CCCN1C(=O)[C@@H]([NH3+])CCCNC(N)=[NH2+])C(N)=O.[H]O[H]>>NC(=[NH2+])NCCC[C@H]([NH3+])C(=O)N1CCC[C@H]1C(=O)N[C@@H](CCCC[NH3+])C(=O)N1CCC[C@H]1C(=O)N[C@@H](CCC(N)=O)C(=O)N[C@@H](CCC(N)=O)C(=O)N[C@@H](CC1=CC=CC=C1)C(=O)N[C@@H](CC1=CC=CC=C1)C(=O)NCC(=O)[O-].CSCC[C@H](NC(=O)[C@@H]([NH3+])CC(C)C)C(N)=O
Status: approved, chemically balanced.

Enzymes curated in Swiss-Prot (15 proteins, 10 organisms):
- Homo sapiens (Human): MME, Neprilysin (P08473; physiological direction left-to-right; experimental; PMID:6208535); ACE, Angiotensin-converting enzyme (P12821; physiological direction left-to-right; experimental; PMID:6208535)
- Bos taurus (Bovine): ACE, Angiotensin-converting enzyme (P12820; physiological direction left-to-right; by similarity)
- Gallus gallus (Chicken): ACE, Angiotensin-converting enzyme (Q10751; physiological direction left-to-right; by similarity)
- Mesocricetus auratus (Golden hamster): Ace, Angiotensin-converting enzyme (Q50JE5; physiological direction left-to-right; by similarity)
- Mus musculus (Mouse): Ace, Angiotensin-converting enzyme (P09470; physiological direction left-to-right; by similarity); Mme, Neprilysin (Q61391; physiological direction left-to-right; by similarity)
- Oryctolagus cuniculus (Rabbit): MME, Neprilysin (P08049; physiological direction left-to-right; by similarity); ACE, Angiotensin-converting enzyme (P12822; physiological direction left-to-right; by similarity)
- Pan troglodytes (Chimpanzee): ACE, Angiotensin-converting enzyme (Q9GLN7; physiological direction left-to-right; by similarity)
- Pongo abelii (Sumatran orangutan) (Pongo pygmaeus abelii): MME, Neprilysin (Q5RE69; physiological direction left-to-right; by similarity)
- Rattus norvegicus (Rat): Mme, Neprilysin (P07861; physiological direction left-to-right; by similarity); Ace, Angiotensin-converting enzyme (P47820; physiological direction left-to-right; by similarity)
- Sus scrofa (Pig): ACE, Angiotensin-converting enzyme (F1RRW5; physiological direction left-to-right; by similarity); MME, Neprilysin (P19621; physiological direction left-to-right; by similarity)

Literature: PMID:6208535
